1,2-beta-D-fructan:1,2-beta-D-fructan 1F-beta-D-fructosyltransferase
KEGG reaction R04193

Equation:
(2,1-beta-D-Fructosyl)n(m) + (2,1-beta-D-Fructosyl)n(n) <=> (2,1-beta-D-Fructosyl)n(m-1) + (2,1-beta-D-Fructosyl)n(n+1)

Compounds:
  (2,1-beta-D-Fructosyl)n (C03323, (C12H20O10)n)

Substrate-product pairs:
  (2,1-beta-D-Fructosyl)n / (2,1-beta-D-Fructosyl)n (RC00247)

Enzymes:
  2,1-fructan:2,1-fructan 1-fructosyltransferase (EC 2.4.1.100)

Comment:
  Same as: R06183
